# Efna1
Organism: Mus musculus
Protein name: Ephrin-A1

Receptors in cell-cell communication lists:
1. Epha1 (Ephrin type-A receptor 1): listed by Baccin 2020, Cain 2020, CellChatDB v2, CellTalkDB, ConnectomeDB2025, Ding 2016, LIANA mouse consensus, NicheNet v1, OmniPath ligrecextra, Skelly 2018, Yuzwa 2016; EPHA signalling; cell-cell contact; stimulation; secreted ligand; curators' verdict: not expressed; PMID 15114347, 9330863, 11114742, 11519828, 17634955, 19118217, 22568954, 8755474, 9576626, 24003208, 9267020, 18988627, 23331499
2. Epha2 (Ephrin type-A receptor 2): listed by Baccin 2020, Cain 2020, CellChatDB v2, CellTalkDB, ConnectomeDB2025, Ding 2016, LIANA mouse consensus, NicheNet v1, OmniPath ligrecextra, Skelly 2018; EPHA signalling; cell-cell contact; inferred from the human pair; stimulation; secreted ligand; curators' verdict: correct; PMID 15114347, 11114742, 9330863, 11146556, 14692877, 15777695, 22568954, 32170114, 7973638, 20505120, 22244754, 8755474, 9576626, 11248553, 19525919, 8139691, 24003208, 19573808, 35124461, 18988627, 23331499
3. Epha4 (Ephrin type-A receptor 4): listed by Baccin 2020, Cain 2020, CellChatDB v2, CellTalkDB, ConnectomeDB2025, Ding 2016, LIANA mouse consensus, NicheNet v1, OmniPath ligrecextra, Skelly 2018; EPHA signalling; cell-cell contact; stimulation; secreted ligand; curators' verdict: correct; PMID 15114347, 9330863, 11114742, 10366629, 12775584, 22568954, 19836338, 24003208, 16189514, 23331499, 8755474, 9576626
4. Epha7 (Ephrin type-A receptor 7): listed by Baccin 2020, Cain 2020, CellChatDB v2, CellTalkDB, ConnectomeDB2025, Ding 2016, LIANA mouse consensus, NicheNet v1, OmniPath ligrecextra, Skelly 2018; EPHA signalling; cell-cell contact; stimulation; secreted ligand; curators' verdict: not expressed; PMID 15114347, 9330863, 11114742, 22568954, 8755474, 24003208, 16189514, 23331499, 9576626
5. Epha8 (Ephrin type-A receptor 8): listed by Baccin 2020, Cain 2020, CellChatDB v2, CellTalkDB, ConnectomeDB2025, Ding 2016, LIANA mouse consensus, NicheNet v1, OmniPath ligrecextra, Skelly 2018; EPHA signalling; cell-cell contact; stimulation; secreted ligand; curators' verdict: not expressed; PMID 15114347, 11248553, 9330863, 11114742, 10515610, 22568954, 17420126, 24003208, 23331499, 9576626
6. Epha3 (Ephrin type-A receptor 3): listed by Baccin 2020, Cain 2020, CellChatDB v2, CellTalkDB, ConnectomeDB2025, Ding 2016, LIANA mouse consensus, NicheNet v1, Skelly 2018; EPHA signalling; cell-cell contact; secreted ligand; curators' verdict: not expressed; PMID 15114347, 9330863, 11114742, 22568954
7. Epha5 (Ephrin type-A receptor 5): listed by Baccin 2020, Cain 2020, CellChatDB v2, CellTalkDB, ConnectomeDB2025, Ding 2016, LIANA mouse consensus, NicheNet v1, Skelly 2018; EPHA signalling; cell-cell contact; secreted ligand; curators' verdict: correct; PMID 15114347, 9330863, 11114742, 22568954, 8755474
8. Epha6 (Ephrin type-A receptor 6): listed by Baccin 2020, Cain 2020, CellTalkDB, ConnectomeDB2025, LIANA mouse consensus, NicheNet v1, Skelly 2018; secreted ligand; curators' verdict: not expressed; PMID 9330863, 11114742, 22568954, 8755474
9. Ephb1 (Ephrin type-B receptor 1): listed by Baccin 2020, Cain 2020, LIANA mouse consensus, NicheNet v1, OmniPath ligrecextra, Skelly 2018; predicted; secreted ligand; curators' verdict: incorrect; PMID 8755474, 7973638, 8070404
10. Ephb6 (Ephrin type-B receptor 6): listed by Cain 2020, LIANA mouse consensus, NicheNet v1, OmniPath ligrecextra, Skelly 2018; predicted
11. Epha10 (Ephrin type-A receptor 10): listed by CellTalkDB, ConnectomeDB2025, LIANA mouse consensus; inferred from the human pair; PMID 9330863, 11114742, 15777695
12. Ephb2 (Ephrin type-B receptor 2): listed by ConnectomeDB2025, NicheNet v1; predicted; PMID 22568954
13. A0A338P6A7: listed by OmniPath ligrecextra; stimulation; PMID 8070404, 15114347, 21071413, 9330863, 9576626, 24003208, 22568954, 9195962, 18988627, 11114742, 23331499
14. E9PUQ0: listed by OmniPath ligrecextra; stimulation; PMID 15114347, 24003208, 8755474, 22568954, 11114742, 9330863, 23331499, 9576626
15. Ephb3 (Ephrin type-B receptor 3): listed by NicheNet v1; predicted
16. Ephb4 (Ephrin type-B receptor 4): listed by NicheNet v1; predicted
17. Kat5 (Histone acetyltransferase KAT5): listed by Ding 2016
18. Tgfbr1 (TGF-beta receptor type-1): listed by NicheNet v1; predicted